# BARS1, baruol synthase 1 (Arabidopsis thaliana)

Lipid-related gene in the LIPID MAPS Proteome Database (LMP009898). Gene ID 827203. UniProt O23390.

Synonyms: baruol synthase 1; DL3730C; FCAALL.279; PEN2; PENTACYCLIC TRITERPENE SYNTHASE 2
Alternate names: baruol synthase 1
EC Number: 5.4.99.57
Summary: Encodes an oxidosqualene cyclase that primarily produces the tetracyclic triterpene baruol in vitro and when expressed in yeast. It can also make 22 other minor triterpenoid products with varying numbers of rings.
Catalytic Activity: (3S)-2,3-epoxy-2,3-dihydrosqualene = baruol. {ECO:0000269 PubMed:17705488}.
Function: Converts oxidosqualene to baruol (90%) and 22 minor products. {ECO:0000269 PubMed:17705488}.
Similarity: Belongs to the terpene cyclase/mutase family. {ECO:0000305}.
Similarity: Contains 3 PFTB repeats. {ECO:0000305}.
KEGG pathways: Sesquiterpenoid and triterpenoid biosynthesis
Reactome pathways: Cholesterol biosynthesis; Metabolism of lipids and lipoproteins
GO function: baruol synthase activity (IDA)
GO process: tetracyclic triterpenoid biosynthetic process (IDA)
Domains: Prenyltransferase/squalene oxidase; Squalene cyclase; Terpene synthase, conserved site; Terpenoid cyclases/protein prenyltransferase alpha-alpha toroid